MPV17L2 (Homo sapiens): relations recorded in Comparative Toxicogenomics Database

MPV17L2 is affected by 17beta-estradiol [PMID 31614463]; FR900359 [PMID 37730182]; N(alpha)-methyl-L-tryptophan [PMID 31054353]; acrylamide [PMID 32763439]; all-trans-retinoic acid [PMID 33167477]; aristolochic acid A [PMID 33212167]; cisplatin [PMID 27392435]; doxorubicin [PMID 29803840]; lead(0) [PMID 28903495]; paracetamol [PMID 22230336, 33387578]; perfluorononanoic acid [PMID 32588087]; tunicamycin [PMID 22378314]; valproic acid [PMID 23179753].